Candidate Homo sapiens genes, from OCR of the figure and alias matching: AFP, PC, IMPACT, MTOR

Caption: Model illustrating metabolic processes. (A) Pathway model. X = pathway impact, y = –log (p). 19, Glycerophospholipid metabolism; 17, Arginine and proline metabolism; 14, Glycine, serine, and threonine metabolism; (B) Signaling pathways. The number of red is consistent with (A). 19, Glycerophospholipid metabolism; 17, Arginine and proline metabolism; 15, Sphingolipid metabolism; 14, Glycine, serine, and threonine metabolism; 12, Alanine, aspartate, and glutamate metabolism.
Paper: Metabolomic Profiles for HBV Related Hepatocellular Carcinoma Including Alpha-Fetoproteins Positive and Negative Subtypes. Jianping Sun, et al. Front Oncol. 2019;9:1069. PMC6803550, F7
Pathway figure: Model illustrating metabolic processes
